# C1c-C2c:*-*:C5a+C6a+X-C2y+C6a+X; C5a-C2y:*-*:C1c+C2c+O5a-C2c+C2y+O7x; C6a-C7x:O6a+*-*+O7x:C2c+O6a-C2y+O6a; O5a-O7x:*-C7x:C5a-C2y
KEGG reaction class RC02441 (atom-type changes at the reaction centre, the different atoms and the matched atoms)

Substrate-product pairs
2,3,5-Trichlorodienelactone / 2,3,5-Trichloromaleylacetate

Reactions
2,3,5-Trichlorodienelactone + H2O <=> 2,3,5-Trichloromaleylacetate (R09136)

Pathways
Chlorocyclohexane and chlorobenzene degradation (rn00361)
Microbial metabolism in diverse environments (rn01120)

Orthologs
carboxymethylenebutenolidase [EC:3.1.1.45] (K01061)
